EZR (ezrin)
Signalling relations curated in SPIKE. Organism: Homo sapiens.

- Upstream: MIR183 inhibits (-) EZR [Wang 2008, PMID 18840437]
- Upstream: SP1 activates (+) EZR by transcription regulation [Gao 2009, PMID 19164283]
- Interacts with: ACTC1 (IP) [PMID 16189514]; CNOT8 (IP) [PMID 17353931]; GABARAPL2 (Y2H) [PMID 17145710, 17353931]; CHRM1 (IP) [PMID 17022977]; ACTB (IP) [PMID 16189514]; NHERF1 [PMID 11285285]; CAPN6 [PMID 11285285]; TRAF6 (Y2H) [PMID 17145710, 17353931]; SCYL3 [PMID 12651155]; NF2 (IP) [PMID 16189514]; IKBKE (Y2H) [PMID 17145710, 17353931]; SYK (IP) [PMID 16189514]; TBC1D10A [PMID 11285285]; SGK1 (Y2H) [PMID 17145710, 17353931]; S100P (IP) [PMID 16189514]; CD44 (IP) [PMID 16189514]; MCC (Y2H) [PMID 17145710, 17353931]; RIPK2 (Y2H) [PMID 17145710, 17353931]; FES [PMID 18046454]; PINX1 (IP) [PMID 17353931]; YWHAZ [PMID 15161933]; EZR [PMID 11285285]; EZR [PMID 11285285]; VHL (Y2H) [PMID 17145710]; PTK2 (IP) [PMID 16189514]
- Interacts with: ICAM1 (IP) [PMID 16189514]; HLA-B (Y2H) [PMID 17145710, 17353931]; PLCB3 [PMID 11285285]; PRKAB1 (Y2H) [PMID 17145710, 17353931]; PRKAR2A (IP) [PMID 16189514]